Organism: Escherichia coli O9:H4 (strain HS)

Sub-pathway: AMP from ADP
Step 1 of 1: Adenylate kinase, gene adk (EcHS_A0551), UniProt A7ZXD2, EC 2.7.4.3
  AMP + ATP = 2 ADP [RHEA:12973]
  Location: Cytoplasm
  Function: Catalyzes the reversible transfer of the terminal phosphate group between ATP and AMP. Plays an important role in cellular energy homeostasis and in adenine nucleotide metabolism.
  Evidence for the pathway: by sequence model

Sub-pathway: AMP from adenine
Step 1 of 1: Adenine phosphoribosyltransferase, gene apt (EcHS_A0546), UniProt A7ZXC7, EC 2.4.2.7
  AMP + diphosphate = 5-phospho-alpha-D-ribose 1-diphosphate + adenine [RHEA:16609]
  Location: Cytoplasm
  Function: Catalyzes a salvage reaction resulting in the formation of AMP, that is energically less costly than de novo synthesis.
  Evidence for the pathway: by sequence model

Pathway: AMP biosynthesis via salvage pathway (purine metabolism) in Escherichia coli O9:H4 (strain HS).
